Reaction: acetate + Alcohol = Acetic ester + H2O
Not balanced or not checked.

The same reaction in each source database:
- ModelSEED: H2O + Acetic ester = Acetate + Alcohol + H+

Names: Acetic-ester acetylhydrolase; R00628; acetylesterase
EC numbers: 3.1.1.6 (acetylesterase)
Source identifiers: ModelSEED rxn05876
MetaNetX MNXR147007
